MNXR107011: threonine racemase

Reaction: L-threonine (MNXM142) = D-threonine (MNXM2514)
Mass and charge balanced.
Compounds:
- L-threonine (MNXM142; chebi:57926), C4H9NO3, charge 0, SMILES C[C@@H](O)[C@H]([NH3+])C(=O)[O-]
- D-threonine (MNXM2514; chebi:57757), C4H9NO3, charge 0, SMILES C[C@H](O)[C@@H]([NH3+])C(=O)[O-]
EC numbers: 5.1.1.6 (threonine racemase)

The same reaction in each source database:
- KEGG R01467 (threonine racemase): L-Threonine <=> D-Threonine
- MetaCyc THREONINE-RACEMASE-RXN: L-threonine = D-threonine
- Rhea 13913: L-threonine = D-threonine
- ModelSEED rxn01070 (Threonine racemase; L-Threonine racemase; R01467; threonine racemase): L-Threonine = D-Threonine
